Candidate Homo sapiens genes, from OCR of the figure and alias matching: PTEN, AMOT, POLE

Caption: Tankyrase function in cancer. (A) ADP-ribosylation of TRF1 by tankyrase 1 releases TRF1 from telomeres, and the released TRF1 is degraded by the ubiquitin-proteasome pathway. Thus, telomere maintenance by telomerase allows continued proliferation. (B) Oncogenic pathways. Tankyrases are implicated in a number oncogenic pathways, including Wnt, YAP and AKT. (C) Mitosis. Tankyrase 1 has multiple functions in mitosis, including: i) required to resolve sister telomeres during mitosis; ii) localized to mitotic spindle poles during mitosis, where NuMA PARsylation is required for normal spindle formation and iii) regulates CPAP protein stability and function by its PARsylation. (D) DNA repair. Tankyrase 1 stabilizes the NHEJ protein DNA-PK. (E) Apoptosis. Tankyrases are involved in apoptosis, although the mechanism is unclear. TRF1, telomere repeat binding factor 1; PTEN, phosphatase and tensin homolog; YAP, yes-associated protein; AMOT, angiomotins; NuMA, nuclear mitotic apparatus; CPAP, centrosomal P4.1-associated protein; DNA-PK, DNA-dependent protein kinase; NHEJ, non-homologous end joining.
Paper: Novel insight into the function of tankyrase. Mi Kyung Kim. Oncol Lett. 2018 Dec;16(6):6895-6902. PMC6256358, F1
Pathway figure: Tankyrase function in cancer
